# Zeleciment rostudirsen (USAN/INN)
KEGG drug D13292
Also called: Zeleciment rostudirsen (genetical recombination) (JAN)

Properties
  Type: Antibody-antisense conjugate

Efficacy
  Restoring or replacing dystrophin

Targets
  DMD* [HSA_VAR:1756v1] (pre-mRNA exon51)
  TFRC (CD71)

Classification
  Target-based classification of drugs > Peptidases and inhibitors > Metallo peptidases > Family M28 > TFRC (CD71)
  Target-based classification of drugs > Not elsewhere classified > Cellular process > Cytoskeleton > DMD* [HSA_VAR:1756v1]

Comment
  Treatment of Duchenne muscular dystrophy

Cross-references
  PubChem: 528318782
